beta-apo-8'-carotenal
Rattus norvegicus, Comparative Toxicogenomics Database, MeSH C110652

Beta-apo-8'-carotenal results in increased expression of mRNA:
- Cyp1a1, Cyp1a2 (PMID 9271336)
